MNXR101052: Transport of L-Leucine into the cell and efflux of L-Phenylalanine out of the cell by LAT2 on the basolateral surfaces of kidney and intestine and Amino Acid-Polyamine-Organocation (APC)

Reaction: L-leucine [side 1] + L-phenylalanine [side 2] = L-leucine [side 2] + L-phenylalanine [side 1]
Mass and charge balanced. Transport between compartments.
Compounds:
- L-leucine (MNXM1106761; chebi:57427), C6H13NO2, charge 0, SMILES CC(C)C[C@H]([NH3+])C(=O)[O-]
- L-phenylalanine (MNXM741664; chebi:58095), C9H11NO2, charge 0, SMILES [NH3+][C@@H](CC1=CC=CC=C1)C(=O)[O-]
EC numbers: 2.A.3.8.1

The same reaction in each source database:
- BiGG LEUPHELAT2tc (Transport of L-Leucine into the cell and efflux of L-Phenylalanine out of the cell by LAT2 on the basolateral surfaces of kidney and intestine and Amino Acid-Polyamine-Organocation (APC)): L-Leucine [cytosol] + L-Phenylalanine [extracellular] = L-Phenylalanine [cytosol] + L-Leucine [extracellular]
- Rhea 71023: L-leucine(in) + L-phenylalanine(out) = L-leucine(out) + L-phenylalanine(in)
- VMH LEUPHELAT2tc: L-leucine [extracellular] + L-phenylalanine [cytosol] => L-leucine [cytosol] + L-phenylalanine [extracellular]
- VMH r1620: L-leucine [cytosol] + L-phenylalanine [extracellular] => L-leucine [extracellular] + L-phenylalanine [cytosol]
